MNXR204836: reaction in the MetaNetX namespace

Reaction: 2 GDP (MNXM1103285) + (Gal)4 (Glc)1 (GlcNAc)3 (LFuc)2 (Cer)1 (MNXM1563969) = 2 GDP-L-fucose (MNXM1364175) + I-antigen (MNXM1563976)
Not balanced or not checked.

The same reaction in each source database:
- VMH FUT18g: I-antigen + 2 GDP-L-fucose(2-) => 2 h + (Gal)4 (Glc)1 (GlcNAc)3 (LFuc)2 (Cer)1 + 2 GDP
